A KEGG ortholog group

## Diseases
- 3M syndrome (H00509)

## Functional classification
- KEGG Orthology (KO) > Brite Hierarchies > Protein families: metabolism > Protein phosphatases and associated proteins
- KEGG Orthology (KO) > Brite Hierarchies > Protein families: genetic information processing > Chromosome and associated proteins
- Protein phosphatases and associated proteins > Protein serine/threonine phosphatases > Phosphoprotein phosphatases (PPPs) > Protein phosphatase-1 > PP1-interacting proteins (PIPs)
- Chromosome and associated proteins > Eukaryotic type > Centrosome formation proteins > 3M complex

The ortholog described above: coiled-coil domain-containing protein 8
KEGG ortholog K17561
Symbol: CCDC8

## Genes in model organisms
- Homo sapiens (human): CCDC8
- Mus musculus (house mouse): Ccdc8
- Rattus norvegicus (rat): Ccdc8

## References
- Hanson D et al. Exome sequencing identifies CCDC8 mutations in 3-M syndrome, suggesting that CCDC8 contributes in a pathway with CUL7 and OBSL1 to control human growth. Am J Hum Genet 89:148-53 (2011) PMID:21737058
